Reaction: mycobacterial arabinogalactan containing linear arabinofuran + 51 trans,octa-cis-decaprenyl phosphate + 51 H(+) = (Araf)3(Galf)30-Rha-GlcNAc-P-P-C50 + 51 trans,octa-cis-decaprenylphospho-beta-D-arabinofuranose
Mass and charge balanced.
Compounds:
- mycobacterial arabinogalactan containing linear arabinofuran (MNXM12299; seedM:cpd23216), C514H835NO382P2, charge -2, SMILES C/C=C(/C)CC/C=C(/C)CC/C=C(/C)CC/C=C(/C)CC/C=C(/C)CC/C=C(/C)CC/C=C(/C)CC/C=C(/C)CC/C=C(\C)CC/C=C(\C)COP(=O)([O-])OP(=O)([O-])O[C@@H]1O[C@H](CO)[C@@H](O[C@@H]2O[C@@H](C)[C@H](O[C@@H]3OC([C@@H](CO)O[C@@H]4OC([C@H](O)CO[C@@H]5OC([C@@H](CO)O[C@@H]6OC([C@@H](CO[C@@H]7OC([C@@H](CO)O[C@@H]8OC([C@@H](CO[C@@H]9OC([C@@H](CO)O[C@@H]%10OC([C@@H](CO[C@@H]%11OC([C@@H](CO)O[C@@H]%12OC([C@H](O)CO[C@@H]%13OC([C@@H](CO)OC%14OC([C@H](O)CO[C@@H]%15OC([C@@H](CO)O[C@@H]%16OC([C@H](O)CO[C@@H]%17OC([C@@H](CO)O[C@@H]%18OC([C@H](O)CO[C@@H]%19OC([C@@H](CO)O[C@@H]%20OC([C@H](O)CO[C@@H]%21OC([C@H](CO)O[C@@H]%22OC([C@H](O)CO[C@@H]%23OC([C@@H](CO)O[C@@H]%24OC([C@H](O)CO[C@@H]%25OC([C@@H](CO)O[C@@H]%26OC([C@H](O)CO[C@@H]%27OC([C@@H](CO)O[C@@H]%28OC([C@H](O)CO[C@@H]%29OC([C@@H](CO)O[C@@H]%30OC([C@H](O)CO[C@@H]%31OC([C@@H](CO)O[C@@H]%32OC([C@H](O)CO)[C@H](O)[C@H]%32O)[C@H](O)[C@H]%31O)[C@H](O)[C@H]%30O)[C@H](O)[C@H]%29O)[C@H](O)[C@H]%28O)[C@H](O)[C@H]%27O)[C@H](O)[C@H]%26O)[C@H](O)[C@H]%25O)[C@H](O)[C@H]%24O)[C@H](O)[C@H]%23O)[C@H](O)[C@H]%22O)[C@H](O)[C@H]%21O)[C@H](O)[C@H]%20O)[C@H](O)[C@H]%19O)[C@H](O)[C@H]%18O)[C@H](O)[C@H]%17O)[C@H](O)[C@H]%16O)[C@H](O)[C@H]%15O)[C@H](O)C%14=O)[C@H](O)[C@H]%13O)[C@H](O)[C@H]%12O)[C@H](O)[C@H]%11O)OC%11O[C@H](COC%12O[C@H](COC%13O[C@H](COC%14O[C@H](COC%15O[C@H](COC%16O[C@H](COC%17O[C@H](COC%18O[C@H](COC%19O[C@H](COC%20O[C@H](COC%21O[C@H](COC%22O[C@H](COC%23O[C@H](COC%24O[C@H](COC%25O[C@H](COC%26O[C@H](COC%27O[C@H](COC%28O[C@H](CO)[C@@H](O)[C@@H]%28O)[C@@H](O)[C@@H]%27O)[C@@H](O)[C@@H]%26O)[C@@H](O)[C@@H]%25O)[C@@H](O)[C@@H]%24O)[C@@H](O)[C@@H]%23O)[C@@H](O)[C@@H]%22O)[C@@H](O)[C@@H]%21O)[C@@H](O)[C@@H]%20O)[C@@H](O)[C@@H]%19O)[C@@H](O)[C@@H]%18O)[C@@H](O)[C@@H]%17O)[C@@H](O)[C@@H]%16O)[C@@H](O)[C@@H]%15O)[C@@H](O)[C@@H]%14O)[C@@H](O)[C@@H]%13O)[C@@H](O)[C@@H]%12O)[C@@H](O)[C@@H]%11O)[C@H](O)[C@H]%10O)[C@H](O)[C@H]9O)OC9O[C@H](COC%10O[C@H](COC%11O[C@H](COC%12O[C@H](COC%13O[C@H](COC%14O[C@H](COC%15O[C@H](COC%16O[C@H](COC%17O[C@H](COC%18O[C@H](COC%19O[C@H](COC%20O[C@H](COC%21O[C@H](COC%22O[C@H](COC%23O[C@H](COC%24O[C@H](COC%25O[C@H](COC%26O[C@H](CO)[C@@H](O)[C@@H]%26O)[C@@H](O)[C@@H]%25O)[C@@H](O)[C@@H]%24O)[C@@H](O)[C@@H]%23O)[C@@H](O)[C@@H]%22O)[C@@H](O)[C@@H]%21O)[C@@H](O)[C@@H]%20O)[C@@H](O)[C@@H]%19O)[C@@H](O)[C@@H]%18O)[C@@H](O)[C@@H]%17O)[C@@H](O)[C@@H]%16O)[C@@H](O)[C@@H]%15O)[C@@H](O)[C@@H]%14O)[C@@H](O)[C@@H]%13O)[C@@H](O)[C@@H]%12O)[C@@H](O)[C@@H]%11O)[C@@H](O)[C@@H]%10O)[C@@H](O)[C@@H]9O)[C@H](O)[C@H]8O)[C@H](O)[C@H]7O)OC7O[C@H](COC8O[C@H](COC9O[C@H](COC%10O[C@H](COC%11O[C@H](COC%12O[C@H](COC%13O[C@H](COC%14O[C@H](COC%15O[C@H](COC%16O[C@H](COC%17O[C@H](COC%18O[C@H](COC%19O[C@H](COC%20O[C@H](COC%21O[C@H](COC%22O[C@H](COC%23O[C@H](COC%24O[C@H](CO)[C@@H](O)[C@@H]%24O)[C@@H](O)[C@@H]%23O)[C@@H](O)[C@@H]%22O)[C@@H](O)[C@@H]%21O)[C@@H](O)[C@@H]%20O)[C@@H](O)[C@@H]%19O)[C@@H](O)[C@@H]%18O)[C@@H](O)[C@@H]%17O)[C@@H](O)[C@@H]%16O)[C@@H](O)[C@@H]%15O)[C@@H](O)[C@@H]%14O)[C@@H](O)[C@@H]%13O)[C@@H](O)[C@@H]%12O)[C@@H](O)[C@@H]%11O)[C@@H](O)[C@@H]%10O)[C@@H](O)[C@@H]9O)[C@@H](O)[C@@H]8O)[C@@H](O)[C@@H]7O)[C@H](O)[C@H]6O)[C@H](O)[C@H]5O)[C@H](O)[C@H]4O)[C@H](O)[C@H]3O)[C@@H](O)[C@H]2O)[C@H](O)[C@H]1NC(C)=O
- trans,octa-cis-decaprenyl phosphate (MNXM1371455; chebi:65079), C50H81O4P, charge -2, SMILES CC(C)=CCC/C(C)=C/CC/C(C)=C\CC/C(C)=C\CC/C(C)=C\CC/C(C)=C\CC/C(C)=C\CC/C(C)=C\CC/C(C)=C\CC/C(C)=C\COP(=O)([O-])[O-]
- H(+) (MNXM1; mnx:PROTON), H, charge 1, SMILES [H+]
- (Araf)3(Galf)30-Rha-GlcNAc-P-P-C50 (MNXM1366193; seedM:cpd23217), C259H427NO178P2, charge -2, SMILES C/C=C(/C)CC/C=C(/C)CC/C=C(/C)CC/C=C(/C)CC/C=C(/C)CC/C=C(/C)CC/C=C(/C)CC/C=C(/C)CC/C=C(\C)CC/C=C(\C)COP(=O)([O-])OP(=O)([O-])O[C@@H]1O[C@H](CO)[C@@H](O[C@@H]2O[C@@H](C)[C@H](O[C@@H]3OC([C@@H](CO)O[C@@H]4OC([C@H](O)CO[C@@H]5OC([C@@H](CO)O[C@@H]6OC([C@@H](CO[C@@H]7OC([C@@H](CO)O[C@@H]8OC([C@@H](CO[C@@H]9OC([C@@H](CO)O[C@@H]%10OC([C@@H](CO[C@@H]%11OC([C@@H](CO)O[C@@H]%12OC([C@H](O)CO[C@@H]%13OC([C@@H](CO)OC%14OC([C@H](O)CO[C@@H]%15OC([C@@H](CO)O[C@@H]%16OC([C@H](O)CO[C@@H]%17OC([C@@H](CO)O[C@@H]%18OC([C@H](O)CO[C@@H]%19OC([C@@H](CO)O[C@@H]%20OC([C@H](O)CO[C@@H]%21OC([C@@H](CO)O[C@@H]%22OC([C@H](O)CO[C@@H]%23OC([C@@H](CO)O[C@@H]%24OC([C@H](O)CO[C@@H]%25OC([C@@H](CO)O[C@@H]%26OC([C@H](O)CO[C@@H]%27OC([C@@H](CO)O[C@@H]%28OC([C@H](O)CO[C@@H]%29OC([C@@H](CO)O[C@@H]%30OC([C@H](O)CO[C@@H]%31OC([C@@H](CO)O[C@@H]%32OC([C@H](O)CO)[C@H](O)[C@H]%32O)[C@H](O)[C@H]%31O)[C@H](O)[C@H]%30O)[C@H](O)[C@H]%29O)[C@H](O)[C@H]%28O)[C@H](O)[C@H]%27O)[C@H](O)[C@H]%26O)[C@H](O)[C@H]%25O)[C@H](O)[C@H]%24O)[C@H](O)[C@H]%23O)[C@H](O)[C@H]%22O)[C@H](O)[C@H]%21O)[C@H](O)[C@H]%20O)[C@H](O)[C@H]%19O)[C@H](O)[C@H]%18O)[C@H](O)[C@H]%17O)[C@H](O)[C@H]%16O)[C@H](O)[C@H]%15O)[C@H](O)C%14=O)[C@H](O)[C@H]%13O)[C@H](O)[C@H]%12O)[C@H](O)[C@H]%11O)OC%11O[C@H](CO)[C@@H](O)[C@@H]%11O)[C@H](O)[C@H]%10O)[C@H](O)[C@H]9O)OC9O[C@H](CO)[C@@H](O)[C@@H]9O)[C@H](O)[C@H]8O)[C@H](O)[C@H]7O)OC7O[C@H](CO)[C@@H](O)[C@@H]7O)[C@H](O)[C@H]6O)[C@H](O)[C@H]5O)[C@H](O)[C@H]4O)[C@H](O)[C@H]3O)[C@@H](O)[C@H]2O)[C@H](O)[C@H]1NC(C)=O
- trans,octa-cis-decaprenylphospho-beta-D-arabinofuranose (MNXM1372587; chebi:65066), C55H90O8P, charge -1, SMILES CC(C)=CCC/C(C)=C/CC/C(C)=C\CC/C(C)=C\CC/C(C)=C\CC/C(C)=C\CC/C(C)=C\CC/C(C)=C\CC/C(C)=C\CC/C(C)=C\COP(=O)([O-])O[C@@H]1O[C@H](CO)[C@@H](O)[C@@H]1O

The same reaction in each source database:
- ModelSEED: 51 decaprenylphosphoryl-beta-D-arabinofuranose + (Araf)3(Galf)30-Rha-GlcNAc-P-P-C50 = 51 H+ + 51 Decaprenol phosphate + mycobacterial arabinogalactan containing linear arabinofuran

Names: RXN-11082.c

Source identifiers: ModelSEED rxn21387
MetaNetX MNXR191920
